galactolipid:galactolipid galactosyltransferase (SFR2, UniProt Q93Y07)

Organism: Arabidopsis thaliana
EC: 2.4.1.184

Reactions catalysed
2 1,2-diacyl-3-O-(β-D-galactopyranosyl)-sn-glycerol => 1,2-diacyl-3-O-[β-D-galactosyl-(1→6)-β-D-galactosyl]-sn-glycerol + 1,2-Diacyl-sn-glycerol
1,2-diacyl-3-O-(β-D-galactopyranosyl)-sn-glycerol + 1,2-diacyl-3-O-[β-D-galactosyl-(1→6)-β-D-galactosyl]-sn-glycerol => trigalactosyldiacylglycerol + 1,2-Diacyl-sn-glycerol
1,2-diacyl-3-O-(β-D-galactopyranosyl)-sn-glycerol + trigalactosyldiacylglycerol => tetragalactosyldiacylglycerol + 1,2-Diacyl-sn-glycerol

Function
Galactolipid:galactolipid galactosyltransferase is an enzyme localized to the chloroplast outer membrane that catalyzes three sucessive reactions in galactolipid biosynthesis whereby a 1,2-diacyl-3-O-(beta-D-galactopyranosyl)-sn-glycerol is converted into di-, tri-, then tetragalactosyldiacylglycerols.